Reaction: O-acetyl-L-homoserine succinate-lyase (adding cysteine)
KEGG reaction R03217

Equation
O-Acetyl-L-homoserine + L-Cysteine <=> L-Cystathionine + Acetate

Compounds
Acetate (C00033, C2H4O2)
L-Cysteine (C00097, C3H7NO2S)
O-Acetyl-L-homoserine (C01077, C6H11NO4)
L-Cystathionine (C02291, C7H14N2O4S)

Substrate-product pairs
Acetate / O-Acetyl-L-homoserine (RC00020)
L-Cysteine / L-Cystathionine (RC00069)
O-Acetyl-L-homoserine / L-Cystathionine (RC02866)

Pathways
Cysteine and methionine metabolism (map00270)
Metabolic pathways (map01100)

Enzymes
4.2.99.10 Transferred to (EC 2.5.1.48)

Orthologs
cystathionine gamma-synthase (metB, K01739): budding yeast STR2, HSU1, YML082W; Arabidopsis AT1G33320, MTO1; E. coli metB

Cross-references
RHEA: 30934
